NTSR1: pathway-derived functional interactions
Reactome functional interaction network. Organism: Homo sapiens.

NTSR1 is acted on by [catalysis, shared input] CYSLTR1, CYSLTR2.
NTSR1 is acted on by [expression control] GATA2.
NTSR1 is functionally linked, without direction, to [same complex, shared input] GNA11, GNA14, GNA15, GNAQ, GNB1, GNG2, NTS.